KAZN: pathway-derived functional interactions
Reactome functional interaction network. Organism: Homo sapiens.

KAZN is functionally linked, without direction, to [same complex, shared input] PPL.